Organism: Limosilactobacillus fermentum (strain NBRC 3956 / LMG 18251) (Lactobacillus fermentum)

Member: Elongation factor P, gene efp (LAF_1816), UniProt B2GES0
  Location: Cytoplasm
  Function: Involved in peptide bond synthesis. Stimulates efficient translation and peptide-bond synthesis on native or reconstituted 70S ribosomes in vitro. Probably functions indirectly by altering the affinity of the ribosome for aminoacyl-tRNA, thus increasing their reactivity as acceptors for peptidyl transferase.
  Evidence for the pathway: by sequence model

Pathway: polypeptide chain elongation (protein biosynthesis) in Limosilactobacillus fermentum (strain NBRC 3956 / LMG 18251) (Lactobacillus fermentum).
